Drug: Butalbital and acetaminophen
KEGG drug D11561
Also called: Allzital (TN); Bupap (TN); Butapap (TN); Tencon (TN)

Properties:
* Component: Butalbital, Acetaminophen

Efficacy:
* Analgesic

Classification:
* Anatomical Therapeutic Chemical (ATC) classification > N NERVOUS SYSTEM > N02 ANALGESICS > N02B OTHER ANALGESICS AND ANTIPYRETICS > N02BE Anilides > N02BE71 Paracetamol, combinations with psycholeptics
* USP drug classification > Analgesics > Analgesics Combinations > Acetaminophen/ Butalbital

Comment:
* Relief of the symptom complex of tension (or muscle contraction) headache
* ATC code: N02BE71
* Product: D11561<US>

Cross-references:
* CAS: 624746-94-7
* PubChem: 384585537
